Alanine transaminase/glyoxylate aminotransferase (Glutamate--glyoxylate aminotransferase 1, GGAT1, UniProt Q9LR30)

Organism: Arabidopsis thaliana
EC: 2.6.1.4; 2.6.1.2; 2.6.1.44; 2.6.1.-

Function
Catalyzes the glutamate:glyoxylate (GGT or GGAT), alanine:glyoxylate (AGT), alanine:2-oxoglutarate (AKT) and glutamate:pyruvate (GPT) aminotransferase reactions in peroxisomes. Required for abscisic acid (ABA)- and stress-mediated responses in an H2O(2)-dependent manner. Function as a photorespiratory aminotransferase that modulates amino acid content during photorespiration (GGAT activity); promotes serine, glycine and citrulline metabolism in response to light.

Reactions catalysed
L-Alanine + Oxoglutaric acid => Pyruvic acid + L-Glutamic acid